Kalrn: innate immunity interactions
Curated in InnateDB. Organism: Mus musculus.

- Kalrn interacts with Nos2 (physical association; Nos2 dna). coimmunoprecipitation, brain, PMID 14510776